ATP-binding cassette, subfamily C, bacterial CydD
KEGG ortholog K16013
Symbol: cydD

## Pathways
* ABC transporters (map02010)

## Functional classification
* KEGG Orthology (KO) > Brite Hierarchies > Protein families: signaling and cellular processes > Transporters
* Transporters > ABC transporters, eukaryotic type > ABCC (CFTR/MRP) subfamily > ABCC-BAC subgroup

## Genes in model organisms
* Escherichia coli K-12 MG1655: cydD
* Bacillus subtilis subsp. subtilis 168: cydC
* Mycobacterium tuberculosis H37Rv: cydD

## Cross-references
* COG: COG4988
* TC: 3.A.1.129

## References
* Cruz-Ramos H et al. Membrane topology and mutational analysis of Escherichia coli CydDC, an ABC-type cysteine exporter required for cytochrome assembly. Microbiology 150:3415-27 (2004) doi:10.1099/mic.0.27191-0
